Mefenamic acid Drug Metabolism Action Pathway (PW144892)

Organism: Homo sapiens
Category: Drug Action

Compounds and other labels in the diagram
Mefenamic acid